Indocyanine Green
organism not stated, Comparative Toxicogenomics Database, MeSH D007208

Indocyanine Green results in decreased activity of protein:
- SLCO1C1 (PMID 38761188)

Interactions in context:
- Indocyanine Green inhibits the reaction [SLCO1C1 protein results in increased uptake of Thyroxine] (PMID 38761188)
